Dysregulation of dNTPs in cancer pathogenesis and its targeted therapy
Regulation of deoxynucleotide metabolism in cancer: novel mechanisms and therapeutic implications. Rebecca Kohnken, et al. Mol Cancer. 2015;14:176. PMC4587406, F1

Dysregulation of dNTPs in cancer pathogenesis and its targeted therapy. Nucleotides are derived from multiple intracellular sources, including products of glycolysis, folate cycle, and scavenging of degraded components. The reduction of dihydrofolate to active tetrahydrofolate is inhibited by the chemotherapeutic methotrexate. Pyrimidine and purine bases are both reduced to deoxynucleosides (dN) by ribonucleotide reductase (RNR). This reaction is inhibited by the chemotherapeutic hydroxyurea. Other steps in this reaction are inhibited by numerous nucleoside analogs (“antimetabolite” compounds) including 5-fluorouracil. These drugs function by limiting the deoxynucleoside triphosphate (dNTP) pool available for DNA synthesis and triggering the S-phase checkpoint via the action of ATR and Chk1, resulting in cell cycle arrest by inhibiting the activation of cyclin dependent kinase 1 (CDK1). A potentially critical regulator of this pathway is SAMHD1, which hydrolyses dNTPs into products that are then recycled or degraded. By this action, SAMHD1 limits dNTP pool in G1 phase and prevents DNA replication. With loss of function or repression of SAMHD1 expression, the dNTP pool is not reduced which can result in DNA damage and inappropriate cell cycle progression. DHFR, dihydrofolate reductase; PPPs, triphosphate; ATR, ataxia-telangiectasia and Rad3-related protein; Cdc25, cell division cycle 25

Text mining of the figure suggests these Homo sapiens genes: ATR, SAMHD1, CDK1
